ATP5ME (Homo sapiens): relations recorded in Recon X
These relations were computed from reaction records, so a cited paper may support only one of the underlying steps.

ATP5ME catalyses a step that follows the step catalysed by AK2 [PMID 195572, 8843353, 9434148, 11485571, 11959398, 12110673 and 1 more]; AK3 [PMID 11485571, 11959398, 12110673, 15528193]; NME4 [PMID 9098850, 9099850, 11959398, 12110673, 15528193].
ATP5ME catalyses a step that precedes the step catalysed by NME4 [PMID 9098850, 9099850, 11959398, 12110673, 15528193].
ATP5ME controls consumption of ADP [PMID 11959398, 12110673, 15528193]; hydrogenphosphate [PMID 11959398, 12110673, 15528193].
ATP5ME controls production of ATP(4-) [PMID 11959398, 12110673, 15528193].
ATP5ME is in a complex with ATP5F1A [PMID 12110673, 14681455, 25938092, 26297831]; ATP5F1B [PMID 12110673, 14681455, 25938092, 26297831]; ATP5F1C [PMID 12110673, 14681455, 25938092, 26297831]; ATP5F1D [PMID 12110673, 14681455, 25938092, 26297831]; ATP5F1E [PMID 12110673, 14681455, 25938092, 26297831]; ATP5MC1 [PMID 12110673, 14681455, 25938092, 26297831]; ATP5MC2 [PMID 14681455, 25938092, 26297831]; ATP5MC3 [PMID 14681455, 25938092, 26297831]; ATP5MF [PMID 12110673, 14681455, 25938092, 26297831]; ATP5MG [PMID 12110673, 14681455, 25938092, 26297831]; ATP5PB [PMID 12110673, 14681455, 25938092, 26297831]; ATP5PD [PMID 12110673, 14681455, 25938092, 26297831]; ATP5PF [PMID 12110673, 14681455, 25938092, 26297831]; NSF.